MIR150 (microRNA 150)
Signalling relations curated in SPIKE. Organism: Homo sapiens.

Downstream: MIR150 inhibits (-) EGR2. Luciferase activity assay [Wu 2010, PMID 20067763]
Downstream: MIR150 inhibits (-) MYB [Lin 2008, PMID 18667440] [Lu 2008, PMID 18539114]